A KEGG ortholog group

## Reactions catalysed
- (3S)-3-Hydroxyacyl-CoA <=> trans-2,3-Dehydroacyl-CoA + H2O (R02685)
- (S)-3-Hydroxybutanoyl-CoA <=> Crotonoyl-CoA + H2O (R03026)
- 3-Hydroxypropionyl-CoA <=> Propenoyl-CoA + H2O (R03045)
- 3-Hydroxyisovaleryl-CoA <=> 3-Methylcrotonyl-CoA + H2O (R04137)
- (S)-3-Hydroxydodecanoyl-CoA <=> 2-trans-Dodecenoyl-CoA + H2O (R04170)
- (2S,3S)-3-Hydroxy-2-methylbutanoyl-CoA <=> 2-Methylbut-2-enoyl-CoA + H2O (R04204)
- 2-Methylprop-2-enoyl-CoA + H2O <=> (S)-3-Hydroxyisobutyryl-CoA (R04224)
- (S)-3-Hydroxyhexadecanoyl-CoA <=> trans-Hexadec-2-enoyl-CoA + H2O (R04738)
- (S)-3-Hydroxytetradecanoyl-CoA <=> trans-Tetradec-2-enoyl-CoA + H2O (R04740)
- (S)-Hydroxydecanoyl-CoA <=> trans-Dec-2-enoyl-CoA + H2O (R04744)
- (S)-3-Hydroxyoctanoyl-CoA <=> trans-Oct-2-enoyl-CoA + H2O (R04746)
- (S)-Hydroxyhexanoyl-CoA <=> trans-Hex-2-enoyl-CoA + H2O (R04749)
- Crotonoyl-CoA + H2O <=> 3-Hydroxybutanoyl-CoA (R05595)
- 5-Carboxy-2-pentenoyl-CoA + H2O <=> (3S)-3-Hydroxyadipyl-CoA (R06942)

## Pathways
- Fatty acid elongation (map00062)
- Fatty acid degradation (map00071)
- Valine, leucine and isoleucine degradation (map00280)
- Lysine degradation (map00310)
- Tryptophan metabolism (map00380)
- beta-Alanine metabolism (map00410)
- Aminobenzoate degradation (map00627)
- Propanoate metabolism (map00640)
- Butanoate metabolism (map00650)
- Caprolactam degradation (map00930)
- Metabolic pathways (map01100)
- Biosynthesis of secondary metabolites (map01110)
- Microbial metabolism in diverse environments (map01120)
- Carbon metabolism (map01200)
- Fatty acid metabolism (map01212)

## Modules
- Malonate semialdehyde pathway, propanoyl-CoA => acetyl-CoA (M00013)
- Lysine degradation, lysine => saccharopine => acetoacetyl-CoA (M00032)
- Fatty acid elongation in mitochondria (M00085)
- beta-Oxidation (M00087)

## Diseases
- Disorders of mitochondrial fatty-acid oxidation (H00525)

## Functional classification
- Enzymes > 4. Lyases > 4.2  Carbon-oxygen lyases > 4.2.1  Hydro-lyases > 4.2.1.17  this ortholog

This ortholog is enoyl-CoA hydratase.
KEGG ortholog K07511
Symbol: ECHS1
EC: 4.2.1.17

## Genes in model organisms
- Homo sapiens (human): ECHS1
- Mus musculus (house mouse): Echs1
- Drosophila melanogaster (fruit fly): Echs1
- Caenorhabditis elegans (nematode): ech-6, ech-7
- Rattus norvegicus (rat): Echs1
- Danio rerio (zebrafish): echs1

## Cross-references
- GO: 0004300

## References
- Janssen U et al. Human mitochondrial enoyl-CoA hydratase gene (ECHS1): structural organization and assignment to chromosome 10q26.2-q26.3. Genomics 40:470-5 (1997) PMID:9073515
